脊髓小胶质细胞/星形胶质细胞在运动镇痛中的作用机制
脊髓小胶质细胞/星形胶质细胞在运动镇痛中的作用机制. 爽 胡, et al. Zhong Nan Da Xue Xue Bao Yi Xue Ban. 2025 Aug 28;50(8). PMC12723254, F1

脊髓神经胶质细胞参与慢性疼痛发生Figure 1 Spinal cord glial cells involved in the occurrence of chronic painAfter nerve injury, microglia and astrocytes are prompted to switch from their anti-inflammatory M2 and A2 states to the pro-inflammatory M1 and A1 states, respectively. The overactivation of microglia and astrocytes leads to the release of pro-inflammatory factors through purinergic signaling, MAPK, JAK2-STAT3, and NF-κB pathways. Microglia produce and release mature IL-1β, IL-6, BDNF, and TNF-α, with TNF-α acting on nearby astrocytes to promote their activation. This activation of astrocytes results in the release of mature IL-1β and chemokines such as CXCL1 and CCL2. Together, these factors induce the sensitization of primary afferent neurons and excitatory nociceptors in the spinal dorsal horn. TLR4: Toll-like receptor 4; MAPK: Mitogen-activated protein kinase; JAK2: Janus kinase 2; STAT3: Signal transducer and activator of transcription 3; TNF-α: Tumor necrosis factor-alpha; NF-κB: Nuclear factor-kappa B; IL: Interleukin; CXCL: C-X-C motif chemokine ligand; CCL2: C-C motif chemokine ligand 2; Cx43: Connexin 43; JNK: c-Jun N-terminal kinase; ERK: Extracellular signal-regulated kinase; CXCR: Chemokine (C-X-C motif) receptor; CCR: C-C motif chemokine receptor; BDNF: Brain-derived neurotrophic factor

Candidate Homo sapiens genes, from OCR of the figure and alias matching: TLR4, STAT3, JAK2, CCL2, CXCR2, CCR2, TNF, BDNF
